Relations of Homo sapiens L-adenosylselenomethionine in Recon X, through Pathway Commons
The pairs below are inferred automatically from reactions and complexes. Any citations are for those, not for the pair itself.

L-adenosylselenomethionine is produced from selenomethionine.
L-adenosylselenomethionine is used to produce DNA 5-methylcytosine; L-adenosylselenohomocysteine [PMID 1711890].
L-adenosylselenomethionine reacts with deoxyribonucleic acid.